EC 5.1.1.18: serine racemase

Class: Isomerases (EC 5.-.-.-) > Racemases and epimerases (EC 5.1.-.-) > Acting on amino acids and derivatives (EC 5.1.1.-)
Reaction catalysed:
- L-serine = D-serine
Rhea reactions: L-serine = D-serine (RHEA:10980)
Comments:
- Highly selective for L-serine as substrate.
- D-Serine is found in type-II astrocytes in mammalian brain, where it appears to be an endogenous ligand of the glycine site of N-methyl-D-aspartate (NMDA) receptors.
- The reaction can also occur in the reverse direction but does so more slowly at physiological serine concentrations.
Cofactors recorded on its proteins: Mg(2+) (9), Mn(2+) (9), Ca(2+) (9), pyridoxal 5'-phosphate (9)

Swiss-Prot proteins (9 in 9 organisms):
- Arabidopsis thaliana (Mouse-ear cress): SR (Q2PGG3)
- Bos taurus (Bovine): SRR (A0JNI4)
- Dictyostelium discoideum (Social amoeba): srr (Q54HH2)
- Homo sapiens (Human): SRR (Q9GZT4)
- Mus musculus (Mouse): Srr (Q9QZX7)
- Oryza sativa subsp. indica (Rice): OsI_16936 (A2XWA9)
- Oryza sativa subsp. japonica (Rice): SERR (Q7XSN8)
- Rattus norvegicus (Rat): Srr (Q76EQ0)
- Schizosaccharomyces pombe (strain 972 / ATCC 24843) (Fission yeast): sry1 (O59791)
